# Benfotiamine, pyridoxine hydrochloride and cyanocobalamin
KEGG drug D04911
Also called: Vitamedin (TN)

Properties:
- Component: Benfotiamine, Pyridoxine hydrochloride , Cyanocobalamin

Efficacy:
- Supplement (B vitamin complex)

Classification:
- Therapeutic category of drugs in Japan > 3  Agents affecting metabolism > 31  Vitamins > 317  Multivitamin preparations > 3179  Others

Comment:
- Therapeutic category: 3179
- Product: D04911<JP>

Cross-references:
- PubChem: 17398215
- » Japanese version   » Back
